PRKG1 (protein kinase, cGMP-dependent, type I)
Signalling relations curated in SPIKE. Organism: Homo sapiens.

- Upstream: cGMP activates (+) PRKG1 by physical interaction [Alverdi 2008, PMID 18082764]
- Downstream: PRKG1 inhibits (-) PPP1R12A by phosphorylation [Ogut 2008, PMID 19120700]